indole-3-acetate inactivation IX (MetaCyc pathway; reactions matched in BKMS-react)

- indole-3-acetate beta-glucosyltransferase (EC 2.4.1.121) [Arabidopsis thaliana UGT75B1, UGT75B2]: UDP-glucose + (indol-3-yl)acetate = UDP + 1-O-(indol-3-yl)acetyl-beta-D-glucose
   note: natural substrates
   ids: KEGG R03094; MetaCyc 2.4.1.121-RXN; SABIO-RK 2934; BRENDA BR44150
- indolylacetyl-myo-inositol galactosyltransferase (EC 2.4.1.156): UDP-alpha-D-galactose + (indol-3-yl)acetyl-myo-inositol = UDP + 5-O-(indol-3-yl)acetyl-myo-inositol D-galactoside
   note: natural substrates
   ids: KEGG R04334; MetaCyc 2.4.1.156-RXN; BRENDA BR44162
- indoleacetylglucose-inositol O-acyltransferase (EC 2.3.1.72): indole-3-acetyl-beta-1-D-glucoside + myo-inositol = D-glucose + indole-3-acetyl-myo-inositol
   note: natural substrates
   ids: KEGG R04333; MetaCyc 2.3.1.72-RXN; BRENDA BS321274
- indolylacetylinositol arabinosyltransferase (EC 2.4.2.34): UDP-L-arabinose + indol-3-ylacetyl-myo-inositol = UDP + indol-3-ylacetyl-myo-inositol L-arabinoside
   note: natural substrates
   ids: KEGG R04335; MetaCyc 2.4.2.34-RXN; BRENDA BS323225
Gene names in square brackets are Swiss-Prot proteins with that EC number.